A KEGG ortholog group

The ortholog described above: AmpE protein
KEGG ortholog K03807
Symbol: ampE

[Genes in model organisms]
Escherichia coli K-12 MG1655: ampE
Pseudomonas aeruginosa PAO1: PA4521
